One lipid class (a kind of Dihexosyldiglyceride), from SwissLipids.
SMILES: O(CC(COC(=O)*)OC(*)=O)*

Together, these records describe Dihexosyldiacylglycerol.